Ubiquinone biosynthesis in Janthinobacterium sp. (strain Marseille) (Minibacterium massiliensis)

Class: Cofactor biosynthesis

Member: 3-demethoxyubiquinol 3-hydroxylase, gene coq7 (mma_0292), UniProt A6SUN5, EC 1.14.99.60
  a 5-methoxy-2-methyl-3-(all-trans-polyprenyl)benzene-1,4-diol + AH2 + O2 = a 3-demethylubiquinol + A + H2O [RHEA:50908]
  Cofactors: Fe cation
  Location: Cell membrane; Peripheral membrane protein
  Evidence for the pathway: by sequence model
Member: 4-hydroxybenzoate octaprenyltransferase, gene ubiA (mma_0347), UniProt A6SUU0, EC 2.5.1.39
  all-trans-octaprenyl diphosphate + 4-hydroxybenzoate = 4-hydroxy-3-(all-trans-octaprenyl)benzoate + diphosphate [RHEA:27782]
  Cofactors: Mg(2+)
  Location: Cell inner membrane; Multi-pass membrane protein
  Evidence for the pathway: by sequence model
Member: 3-octaprenyl-4-hydroxybenzoate carboxy-lyase, gene ubiD (mma_2335), UniProt A6T0H8, EC 4.1.1.98
  a 4-hydroxy-3-(all-trans-polyprenyl)benzoate + H(+) = a 2-(all-trans-polyprenyl)phenol + CO2 [RHEA:41680]
  Cofactors: prenylated FMN, Mn(2+)
  Location: Cell membrane; Peripheral membrane protein
  Function: Catalyzes the decarboxylation of 3-octaprenyl-4-hydroxy benzoate to 2-octaprenylphenol, an intermediate step in ubiquinone biosynthesis.
  Evidence for the pathway: by sequence model
